Pathway figure: GSL synthesis and turnover
Paper: Glycosphingolipid–Protein Interaction in Signal Transduction. Domenico Russo, et al. Int J Mol Sci. 2016 Oct;17(10):1732. PMC5085762, F1

Caption: GSL synthesis and turnover. Schematic representation of the metabolism of the major GSL classes synthesized along the secretory and endocytic pathways. For details refer to the text. GSEs catalysing the major synthetic reactions and the enzymes involved in GSLs/SM dismantling are reported in red. GSLs, glycosphingolipids; Sph, sphinganine from the de novo pathway or sphingosine from the salvage pathway; Cer, ceramide; SM, sphingomyelin; GCS, GlcCer synthase; LCS, LacCer synthase; CERT, ceramide transfer protein; FAPP2, four-phosphate adaptor protein 2; SMSase, sphingomyelinase; CDase, ceramidase.
